Category: 1C. Peroxisome proliferator-activated receptors
Organism: Homo sapiens
Source: scConnect, family

Members (3):
1. PPARA, PPARD, PPARG